Pathway figure: Illustration of most of the proposed modes of action of antitumoral POMs
Paper: Polyoxometalates as Potential Next‐Generation Metallodrugs in the Combat Against Cancer. Aleksandar Bijelic, et al. Angew Chem Int Ed Engl. 2019 Mar 4;58(10):2980-2999. PMC6391951, Figure 11
Automatic matches of the figure's words to Homo sapiens gene names (unchecked): NDP, BAX, VEGFA

Caption: Illustration of most of the proposed modes of action of antitumoral POMs. a) POM induced inhibition of ATP synthesis by interfering with the electron transfer chain (represented as dark blue entities, the inset shows a zoomed view of the chain). b) POM induced increase in ROS‐level (for example by oxidizing cell components) and depletion of the GSH pool (by GSH oxidation). c) POM induced enhancement of the expression of pro‐apoptotic components (Bax and Bim) and the reduction of the expression of anti‐apoptotic components (bcl‐2 and NF‐κB). d),e) Activation of the p53 and/or p38 pathway by POMs. Please note: the circles reading p38 and p53 do not represent the respective protein but the pathways. f) Induction of apoptosis by direct DNA damage. g),h) POM‐mediated inhibition of angiogenesis via interaction with bFGF and VEGF leading to the disruption of the VEGF/bFGF‐receptor interactions (receptors are indicated as yellow and brownish channels). Without VEGF/bFGF‐receptor binding, the ERK pathway cannot be activated leading to the breakdown of angiogenesis. i) Inhibition of ectonucleotidases by POMs leads to a distortion in the concentrations of nucleotides (NTP, NDP, and NMP) and nucleosides (Ns), which negatively affects the functioning of cancer cells. j) Inhibition of HDAC by POMs leads to the accumulation of acetylated histones, causing fatal changes in the expression of genes. k) Inhibition of P‐type ATPases has fatal effects on the cellular ion homeostasis. l) Decavanadate‐induced mitochondria membrane depolarization. m) Inhibition of other proteins that affect cell viability (for more details, see text of Section 2.3.1 and 3.2.5, and references therein). n) POM hybrids loaded with siRNA (siRNA is depicted as red RNA structure) downregulate HIF‐1, leading to the impairment of angiogenesis and the adaptation of cancer cells to the hypoxic environment. o) Immunostimulating activity of POMs by promoting the expression of antibodies and immune‐related components (for example, NK cells). The figure depicts the activation of NK cells via antibody binding enhancing the recognition of tumor cells (antigens are depicted as purple triangles) by NK cells. Dotted lines indicate that the reason of activation/deactivation (for example, enhanced/decreased expression) of certain components is not known. The release of cytochrome c (purple circle) triggers the apoptotic machinery of the cell, which ultimately activate the final executers of apoptosis (caspases).
